FAM170B (Homo sapiens): relations recorded in Comparative Toxicogenomics Database

FAM170B is affected by Resveratrol [PMID 23557933]; aflatoxin B1 [PMID 27153756]; benzo[a]pyrene [PMID 27901495]; bisphenol A [PMID 31601247]; formaldehyde [PMID 27905399]; valproic acid [PMID 29154799].